Compound: 5beta-Scymnol sulfate
KEGG compound C16261

[Properties]
Formula: C27H48O9S
Exact mass: 548.3019
Mol weight: 548.73

[Reactions]
3'-Phosphoadenylyl sulfate + Scymnol <=> Adenosine 3',5'-bisphosphate + 5beta-Scymnol sulfate (R07798, EC 2.8.2.32)

[Classification]
Lipids > ST  Sterol lipids > ST05 Steroid conjugates > ST0502 Sulfates

[Cross-references]
PubChem: 47205569
LIPIDMAPS: LMST05020017
NIKKAJI: J1.046.358K
